Regulator: USP47 (ubiquitin specific peptidase 47)
Species: Homo sapiens
Database: CollecTRI2
Regulator class: candidate transcription cofactor
Content: signed links from curated resources and from text mining of abstracts (ExTRI2); counts in brackets are statements of an increase or a decrease

Activated targets (10):
- POU5F1 (POU class 5 homeobox 1): ExTRI2; PMID 34030041
- NANOG (Nanog homeobox): ExTRI2; PMID 34030041
- HK2 (hexokinase 2): ExTRI2 (2 up, 0 down); PMID 35141006
- TCEA3 (transcription elongation factor A3): ExTRI2; PMID 34630087
- GAPDH (glyceraldehyde-3-phosphate dehydrogenase): ExTRI2 (2 up, 0 down); PMID 35141006
- ALCAM (activated leukocyte cell adhesion molecule): ExTRI2; PMID 34030041
- PROM1 (prominin 1): ExTRI2; PMID 34030041
- CTNNB1 (catenin beta 1): ExTRI2; PMID 35254655
- SNAI1 (snail family transcriptional repressor 1): ExTRI2; PMID 29162839
- CD44 (CD44 molecule (IN blood group)): ExTRI2; PMID 34030041

Repressed targets (4):
- CDC25A (cell division cycle 25A): ExTRI2; PMID 19966869
- IFNB1 (interferon beta 1): ExTRI2; PMID 37001379
- CDH1 (cadherin 1): ExTRI2; PMID 25253721
- MYC (MYC proto-oncogene, bHLH transcription factor): ExTRI2; PMID 37788092

Targets with no sign in the literature, given a positive sign by the database's default rules (5):
- ATM (ATM serine/threonine kinase): ExTRI2; PMID 32377397
- BTRC (beta-transducin repeat containing E3 ubiquitin protein ligase): ExTRI2; PMID 31341163
- EZH2 (enhancer of zeste 2 polycomb repressive complex 2 subunit): ExTRI2; PMID 35034955
- NLRP3 (NLR family pyrin domain containing 3): ExTRI2; PMID 30206189
- POLB (DNA polymerase beta): ExTRI2; PMID 21362556, 25076968
